PRSS21
Organism: Homo sapiens
Identifier: Q9Y6M0
Protein name: Testisin

Regulation collected from pathway and interaction resources:
1. Signalling regulators without a cited paper, each inhibits PRSS21: CD96 [Wang]; PTTG2 [KEGG]
2. Binding partners, no direction known: SERPINB5 [IntAct, Lit-BM-17; PMID 20211623]

Intercellular roles and location: cell surface, cell surface enzyme, cell surface peptidase, intracellular, plasma membrane, receptor